hsa-miR-6802-5p
Homo sapiens, miRTarBase

Content: experimentally tested microRNA to target interactions; genes are those of the organism named

Weak evidence from HITS-CLIP, PMID 23313552 (3):
CFAP68, NLK, SLC2A5

Weak evidence from HITS-CLIP, PMID 23824327 (8):
ARSK, CAPN6, CDK2, PUS3, RABGAP1L, THAP5, ZKSCAN1, ZNF451

Weak evidence from HITS-CLIP, PMID 27418678 (1):
ACVR2B

Weak evidence from PAR-CLIP, PMID 20371350 (3):
- ISLR2 (immunoglobulin superfamily containing leucine rich repeat 2)
- RAC3 (Rac family small GTPase 3)
- YKT6 (YKT6 vesicular SNARE protein)

Weak evidence from PAR-CLIP, PMID 21572407 (3):
H2BC21, IVNS1ABP, UCK2

Weak evidence from PAR-CLIP, PMID 22012620 (3):
ZFP14 FGF5 LEFTY1

Weak evidence from PAR-CLIP, PMID 22291592 (1):
DESI1

Weak evidence from PAR-CLIP, PMID 23446348 (5):
H2AC1, H2AC13, H2BC3, SERBP1, TSC22D3

Weak evidence from PAR-CLIP, PMID 23592263 (15):
BUB3, CCNT1, CDKN1A, EIF4EBP2, ELOVL1, FYRD1, GLO1, KIAA0930, MTRF1L, RETREG3, RHOBTB3, RNF41, TMEM170A, TSPAN3, UBE2Q1

Weak evidence from PAR-CLIP, PMID 26701625 (4):
MSN, ABL1, GPRC5A, NACC1

Weak evidence from PAR-CLIP, PMID 27292025 (1):
ABHD12
